Organism: Homo sapiens

Regulation collected from pathway and interaction resources:
- PTCH1 (Protein patched homolog 1) inhibits (majority of sources) or activates [this gene product] [BioGRID, CancerCellMap, Cui2007, HPRD, KEGG, NetPath, SIGNOR, SPIKE, SignaLink3, Wang; PMID 9811851, 8906787, 12192414, 14556242, 20076617, 20207148, 23331499]
- GRK2 (G protein-coupled receptor kinase 2) activates [this gene product] [KEGG, SIGNOR, SPIKE, Wang; PMID 15618519, 21695114, 23074268]
- PTCH2 (Protein patched homolog 2) activates [this gene product] [CancerCellMap, Cui2007, HPRD, NetPath, SPIKE, SignaLink3, Wang; PMID 9811851, 18988627, 23331499]
- RAB23 (Ras-related protein Rab-23) inhibits [this gene product] [ACSN, Wang; PMID 11449277, 18497258, 20375059]
- ARRB1 (Beta-arrestin-1) activates [this gene product] [KEGG, SignaLink3; PMID 15618519, 23331499]
- CSNK1E (Casein kinase I isoform epsilon) activates [this gene product] [SignaLink3; PMID 20708941, 23331499]
- GRK6 (G protein-coupled receptor kinase 6) activates [this gene product] [SignaLink3; PMID 15618519, 23331499]
- GSK3B (Glycogen synthase kinase-3 beta) activates (majority of sources) or inhibits [this gene product] [Cui2007, SignaLink3, Wang; PMID 15803137, 23331499]
- SHH (Sonic hedgehog protein) activates [this gene product] [CellTalkDB, EMBRACE, Fantom5, HPMR, Kirouac2010, NetPath, Ramilowski2015, STRING, Wang, connectomeDB2020, iTALK; PMID 16867986, 8906787]
- BMP2 (Bone morphogenetic protein 2) acts on [this gene product] [CellTalkDB; PMID 32103204]
- CP (Ceruloplasmin) inhibits [this gene product] [SIGNOR; PMID 16885213]
- CSNK1A1 (Casein kinase I isoform alpha) activates [this gene product] [SIGNOR; PMID 21695114]
- HERC4 (Probable E3 ubiquitin-protein ligase HERC4) inhibits [this gene product] [SIGNOR; PMID 30925584]
- PPP1CA (Serine/threonine-protein phosphatase PP1-alpha catalytic subunit) acts on [this gene product] [DEPOD; PMID 21730325]
- PPP1CB (Serine/threonine-protein phosphatase PP1-beta catalytic subunit) acts on [this gene product] [DEPOD; PMID 21730325]
- PPP1CC (Serine/threonine-protein phosphatase PP1-gamma catalytic subunit) acts on [this gene product] [DEPOD; PMID 21730325]
- PPP2CA (Serine/threonine-protein phosphatase 2A catalytic subunit alpha isoform) acts on [this gene product] [DEPOD; PMID 21730325]
- PPP2CB (Serine/threonine-protein phosphatase 2A catalytic subunit beta isoform) acts on [this gene product] [DEPOD; PMID 21730325]
- SGK1 (Serine/threonine-protein kinase Sgk1) inhibits [this gene product] [SIGNOR; PMID 25790864]
- WNT4 (Protein Wnt-4) acts on [this gene product] [CellTalkDB; PMID 32103204]
- Signalling regulators without a cited paper, each activates [this gene product]: BOC [KEGG]; GTF2F2, MAP3K7, RANBP9 [Cui2007, Wang]; IHH [Kirouac2010, Wang]
- Signalling regulators without a cited paper, each acts on [this gene product]: DHH [Kirouac2010]
- Signalling regulators without a cited paper, each inhibits [this gene product]: MEGF8, MGRN1, MOSMO [KEGG]; PRKACB, SUFU [Cui2007, Wang]
- Signalling regulators without a cited paper, each activates (majority of sources) or inhibits [this gene product]: RET, TAS2R38 [KEGG]
- GLI3 (Transcription activator GLI3) induces transcription of [this gene product] [ExTRI, Pavlidis2021, TRRUST, DoRothEA confidence D; PMID 15072830, 24276242]
- hsa-miR-326 targets the mRNA of [this gene product] [miRTarBase, miRecords, ncRDeathDB; PMID 18756266, 20216554, 23341351, 25173582]
- hsa-miR-125b targets the mRNA of [this gene product] [miRTarBase, miRecords; PMID 18756266, 20216554]
- hsa-miR-324-5p targets the mRNA of [this gene product] [miRTarBase, miRecords; PMID 18756266, 20216554]
- hsa-miR-338 targets the mRNA of [this gene product] [miRTarBase; PMID 21671467, 23599646]
- hsa-miR-20a-3p targets the mRNA of [this gene product] [miRTarBase; PMID 27543062]
- hsa-miR-218 targets the mRNA of [this gene product] [miRTarBase; PMID 26261515]
- hsa-miR-370-3p targets the mRNA of [this gene product] [miRTarBase; PMID 32945196]
- Small molecules without a cited paper, each acts on [this gene product]: 123631, 24775005, 24776445, 25166913 [CancerDrugsDB]
- Binding partners, no direction known: HAT1 [Cui2007, Wang]; KAT7 [Cui2007, Wang]; NEDD4 [BioGRID, Lit-BM-17; PMID 23106887]; SMAD7 [Cui2007, Wang]; UBE3A [Cui2007, Wang]

Intercellular roles and location: adhesion, cell adhesion, cell surface, extracellular, intracellular, plasma membrane, plasma membrane transmembrane, receptor, transmembrane
SIGNOR pathways: Sonic Hedgehog
NetPath pathways: Hedgehog
SignaLink pathways: Hedgehog

Target: SMO
Identifier: Q99835
Protein name: Protein smoothened